Causal activity model. Organism: Mus musculus.

1. activity of Mfsd8 [mutant phenotype: PMID 30301600]
   is causally upstream of or within step 2 (lysosome organization) [mutant phenotype: PMID 30301600]
2. lysosome organization
   occurs in: cerebellar granule cell precursor [PMID 30301600]
3. activity of Mfsd8 [mutant phenotype: PMID 30301600]
   is causally upstream of or within step 4 (negative regulation of neuron apoptotic process) [mutant phenotype: PMID 30301600]
4. negative regulation of neuron apoptotic process
   occurs in: cerebellar granule cell precursor [PMID 30301600]
5. activity of Mfsd8 [mutant phenotype: PMID 30301600]
   is causally upstream of or within step 6 (response to starvation) [mutant phenotype: PMID 30301600]
6. response to starvation
   occurs in: cerebellar granule cell precursor [PMID 30301600]
7. activity of Mfsd8 [mutant phenotype: PMID 30301600]
   is causally upstream of or within step 8 (negative regulation of protein kinase activity by regulation of protein phosphorylation) [mutant phenotype: PMID 30301600]
8. negative regulation of protein kinase activity by regulation of protein phosphorylation
   happens during: response to starvation [PMID 30301600]
   occurs in: cerebellar granule cell precursor [PMID 30301600]
9. activity of Mfsd8 [mutant phenotype: PMID 30301600]
   is causally upstream of or within step 10 (exocytosis) [mutant phenotype: PMID 30301600]
10. exocytosis
   occurs in: cerebellar granule cell precursor [PMID 30301600]
11. activity of Mfsd8 [mutant phenotype: PMID 30301600]
   is causally upstream of or within step 12 (endocytic recycling) [mutant phenotype: PMID 30301600]
12. endocytic recycling
   occurs in: cerebellar granule cell precursor [PMID 30301600]

Gene products: Mfsd8

Model: Mfsd8 mouse PMID:30301600